MNXR206053: reaction in the MetaNetX namespace

Reaction: GTP + D-Mannose 1-phosphate + H(+) = GDP-alpha-D-mannose + diphosphate
Mass and charge balanced.
Compounds:
- GTP (MNXM1103553; chebi:37565), C10H12N5O14P3, charge -4, SMILES NC1=NC2=C(N=CN2[C@@H]2O[C@H](COP(=O)([O-])OP(=O)([O-])OP(=O)([O-])[O-])[C@@H](O)[C@H]2O)C(=O)N1
- D-Mannose 1-phosphate (MNXM1560677; vmhM:man1p), C6H11O9P, charge -2, SMILES O=P([O-])([O-])OC1O[C@@H](CO)[C@H](O)[C@@H](O)[C@H]1O
- H(+) (MNXM1; mnx:PROTON), H, charge 1, SMILES [H+]
- GDP-alpha-D-mannose (MNXM1104188; chebi:57527), C16H23N5O16P2, charge -2, SMILES NC1=NC2=C(N=CN2[C@@H]2O[C@H](COP(=O)([O-])OP(=O)([O-])O[C@H]3O[C@H](CO)[C@@H](O)[C@H](O)[C@@H]3O)[C@@H](O)[C@H]2O)C(=O)N1
- diphosphate (MNXM11; chebi:33019), HO7P2, charge -3, SMILES [H]OP(=O)([O-])OP(=O)([O-])[O-]

The same reaction in each source database:
- VMH MAN1PT: h + GTP + D-Mannose 1-phosphate => Diphosphate + GDP-alpha-D-mannose(2-)
- VMH r0208: h + GTP + D-Mannose 1-phosphate => Diphosphate + GDP-alpha-D-mannose(2-)
